CTGF/Hcs24-actin complex (Connective tissue growth factor, CTGF, UniProt P29279)

Organism: Homo sapiens

Function
Major connective tissue mitoattractant secreted by vascular endothelial cells. Promotes proliferation and differentiation of chondrocytes. Mediates heparin- and divalent cation-dependent cell adhesion in many cell types including fibroblasts, myofibroblasts, endothelial and epithelial cells. Enhances fibroblast growth factor-induced DNA synthesis